MGAT2 (Homo sapiens): relations recorded in KEGG
The pairs below are inferred automatically from reactions and complexes. Any citations are for those, not for the pair itself.

MGAT2 catalyses a step that follows the step catalysed by B3GLCT; B4GALT5; ENTPD3; EXTL3; GBGT1; GCNT3; GCNT4; GXYLT1; GYS2; LFNG; MGAT5B; OGT; PLOD3; PNPT1; POGLUT1; POMGNT1.
MGAT2 catalyses a step that precedes the step catalysed by AK3; B3GLCT; ENTPD3; ENTPD5; EXTL3; GBGT1; GCNT3; GCNT4; GXYLT1; LFNG; MGAT5B; OGT; PLOD3; PNPT1; POGLUT1; POMGNT1.